Pathway figure: Compound C alter energy enrichment pathway in ECM detachment
Paper: Compound C, a Broad Kinase Inhibitor Alters Metabolic Fingerprinting of Extra Cellular Matrix Detached Cancer Cells. Mohammed Razeeth Shait Mohammed, et al. Front Oncol. 2021;11:612778. PMC7947618, Figure 3

Caption: Compound C alter energy enrichment pathway in ECM detachment. (A) Overall energy enrichment pathway with metabolite expression index. (B) Expression of transcript (HCT116) and metabolite involved in glycolysis during ECM detachment and AMPK inhibited ECM detached cells, P-value p < 0.01. (C) LDHA assay and Western blot analysis of protein involved in AMPK activation and glycolysis(AT- ECM attached, DT- ECM detached and CC- Compound C treated).
